# biotin-carboxyl carrier protein assembly

Organism: Pseudomonas aeruginosa PAO1
Source: PAMDB

## Proteins
Bifunctional protein BirA (birA, PA4280); probable biotin-requiring enzyme (PA0493)

## Metabolites
Adenosine diphosphate; Phosphate; Water; Pyrophosphate; Biotin; Adenosine monophosphate; Hydrogen Ion; Adenosine triphosphate; Hydrogen carbonate; Malonyl-CoA; Acetyl-CoA